Relations of Homo sapiens SUZ12 in PhosphoSitePlus, through Pathway Commons

SUZ12 has its phosphorylation controlled by CSNK2A2 [PMID 18220336, 18452278, 19276368, 19413330, 20164059, 20686112 and 13 more]; PLK1 [PMID 15302935, 18220336, 18452278, 18669648, 19276368, 19351860 and 35 more].